Reaction: Miltiradiene <=> Abieta-8,11,13-triene
KEGG reaction R10727

Equation:
Miltiradiene <=> Abieta-8,11,13-triene

Compounds:
Miltiradiene (C20711, C20H32)
Abieta-8,11,13-triene (C21425, C20H30)

Pathways:
Diterpenoid biosynthesis (map00904)
Biosynthesis of secondary metabolites (map01110)

Comment:
unclear reaction
